Pathway: glycine biosynthesis
Organism: Haloquadratum walsbyi (strain DSM 16790 / HBSQ001)

Class: Amino-acid biosynthesis

Sub-pathway: glycine from L-serine
Step 1 of 1: Serine hydroxymethyltransferase, gene glyA (HQ_2791A), UniProt Q18GK0, EC 2.1.2.1
  (6R)-5,10-methylene-5,6,7,8-tetrahydrofolate + glycine + H2O = (6S)-5,6,7,8-tetrahydrofolate + L-serine [RHEA:15481]
  Cofactors: pyridoxal 5'-phosphate
  Location: Cytoplasm
  Evidence for the pathway: by sequence model
